MNXR178070: Propanoyl-CoA C-acyltransferase

Reaction: 3alpha,7alpha,12alpha-trihydroxy-24-oxo-5beta-cholestan-26-oyl-CoA + CoA = propanoyl-CoA + 3-alpha,7-alpha,12-alpha-trihydroxy-5-beta-cholanoyl-CoA
Not balanced or not checked.
Compounds:
- 3alpha,7alpha,12alpha-trihydroxy-24-oxo-5beta-cholestan-26-oyl-CoA (MNXM1104105; chebi:58507), C48H74N7O21P3S, charge -4, SMILES CC(C(=O)CC[C@@H](C)[C@H]1CC[C@H]2[C@@H]3[C@H](O)C[C@@H]4C[C@H](O)CC[C@]4(C)[C@H]3C[C@H](O)[C@]12C)C(=O)SCCNC(=O)CCNC(=O)[C@H](O)C(C)(C)COP(=O)([O-])OP(=O)([O-])OC[C@H]1O[C@@H](N2C=NC3=C2N=CN=C3N)[C@H](O)[C@@H]1OP(=O)([O-])[O-]
- CoA (MNXM727276; chebi:57287), C21H32N7O16P3S, charge -4, SMILES CC(C)(COP(=O)([O-])OP(=O)([O-])OC[C@H]1O[C@@H](N2C=NC3=C2N=CN=C3N)[C@H](O)[C@@H]1OP(=O)([O-])[O-])[C@@H](O)C(=O)NCCC(=O)NCCS
- propanoyl-CoA (MNXM1364266; chebi:57392), C24H36N7O17P3S, charge -4, SMILES CCC(=O)SCCNC(=O)CCNC(=O)[C@H](O)C(C)(C)COP(=O)([O-])OP(=O)([O-])OC[C@H]1O[C@@H](N2C=NC3=C2N=CN=C3N)[C@H](O)[C@@H]1OP(=O)([O-])[O-]
- 3-alpha,7-alpha,12-alpha-trihydroxy-5-beta-cholanoyl-CoA (MNXM483600; seedM:cpd28777)
EC numbers: 2.3.1.176 (propanoyl-CoA C-acyltransferase)

The same reaction in each source database:
- ModelSEED rxn27505 (Propanoyl-CoA C-acyltransferase; 2.3.1.176-RXN.m): Propionyl-CoA + 3-alpha,7-alpha,12-alpha-trihydroxy-5-beta-cholanoyl-CoA = CoA + 3alpha,7alpha,12alpha-Trihydroxy-5beta-24-oxocholestanoyl-CoA
